Histidine metabolism in Pseudomonas putida
Subsystem of Nogales2020 - Genome-scale metabolic network of Pseudomonas putida (iJN1462) (BioModels BIOMD0000001093), a genome-scale metabolic model of Pseudomonas putida. It holds 13 reactions and 14 genes.
The model assigns no subsystems; reactions are grouped by the KEGG pathway of their KEGG reaction, so a group may be only a fragment of its pathway.

1. Histidase r (HISDr), EC 4.3.1.3
   L-Histidine => Ammonium + Urocanate  (cytosol)
   Genes: hutH

2. Urocanase (URCN), EC 4.2.1.49
   H2O + Urocanate => 4-Imidazolone-5-propanoate  (cytosol)
   Genes: hutU

3. Imidazolonepropionase (IZPN), EC 3.5.2.7
   4-Imidazolone-5-propanoate + H2O => N-Formimidoyl-L-glutamate + H+  (cytosol)
   Genes: hutI

4. ATP phosphoribosyltransferase (ATPPRT), EC 2.4.2.17
   ATP + 5-Phospho-alpha-D-ribose 1-diphosphate => Diphosphate + 1-(5-Phosphoribosyl)-ATP  (cytosol)
   Genes: hisG and hisZ

5. Phosphoribosyl-ATP pyrophosphatase (PRATPP), EC 3.6.1.31
   H2O + 1-(5-Phosphoribosyl)-ATP => H+ + Diphosphate + 1-(5-Phosphoribosyl)-AMP  (cytosol)
   Genes: hisE

6. Phosphoribosyl-AMP cyclohydrolase (PRAMPC_copy1), EC 3.5.4.19
   H2O + 1-(5-Phosphoribosyl)-AMP => 1-(5-Phosphoribosyl)-5-[(5-phosphoribosylamino)methylideneamino]imidazole-4-carboxamide  (cytosol)
   Genes: hisI

7. 1-(5-phosphoribosyl)-5-[(5-phosphoribosylamino)methylideneamino)imidazole-4-carboxamide isomerase (PRMICI_copy1), EC 5.3.1.16
   1-(5-Phosphoribosyl)-5-[(5-phosphoribosylamino)methylideneamino]imidazole-4-carboxamide <=> 5-[(5-phospho-1-deoxyribulos-1-ylamino)methylideneamino]-1-(5-phosphoribosyl)imidazole-4-carboxamide  (cytosol)
   Genes: hisA

8. Imidazole-glycerol-3-phosphate synthase (IG3PS), EC 4.1.3.-, 2.4.2.-
   L-Glutamine + 5-[(5-phospho-1-deoxyribulos-1-ylamino)methylideneamino]-1-(5-phosphoribosyl)imidazole-4-carboxamide => 5-Amino-1-(5-Phospho-D-ribosyl)imidazole-4-carboxamide + D-erythro-1-(Imidazol-4-yl)glycerol 3-phosphate + L-Glutamate + H+  (cytosol)
   Genes: hisF and hisH

9. Imidazoleglycerol-phosphate dehydratase (IGPDH), EC 4.2.1.19
   D-erythro-1-(Imidazol-4-yl)glycerol 3-phosphate => H2O + 3-(Imidazol-4-yl)-2-oxopropyl phosphate  (cytosol)
   Genes: hisB

10. Histidinol-phosphate transaminase (HSTPT), EC 2.6.1.9
   L-Glutamate + 3-(Imidazol-4-yl)-2-oxopropyl phosphate => 2-Oxoglutarate + L-Histidinol phosphate  (cytosol)
   Genes: hisC

11. Histidinol-phosphatase (HISTP), EC 3.1.3.15
   H2O + L-Histidinol phosphate => L-Histidinol + Phosphate  (cytosol)
   Genes: gmhB

12. 1-(5-phosphoribosyl)-5-[(5-phosphoribosylamino)methylideneamino)imidazole-4-carboxamide isomerase (PRMICI_copy2), EC 5.3.1.16
   1-(5-Phosphoribosyl)-5-[(5-phosphoribosylamino)methylideneamino]imidazole-4-carboxamide => 5-[(5-phospho-1-deoxyribulos-1-ylamino)methylideneamino]-1-(5-phosphoribosyl)imidazole-4-carboxamide  (cytosol)
   Genes: hisA or hisF

13. Phosphoribosyl-AMP cyclohydrolase (PRAMPC_copy2), EC 3.5.4.19
   H2O + 1-(5-Phosphoribosyl)-AMP => 1-(5-Phosphoribosyl)-5-[(5-phosphoribosylamino)methylideneamino]imidazole-4-carboxamide  (cytosol)
   Genes: PP_3320 or hisI

Genes: hutH, gmhB, hisC, hisF, hisH, hisB, hutI, hisI, hisE, hisA, hutU, PP_3320, hisG, hisZ